Relations of Homo sapiens SIGMAR1 in Comparative Toxicogenomics Database, through Pathway Commons
Pathway Commons computed the links between genes from records about chemicals. Many just mean that two genes share a chemical or a treatment in the cited papers.

SIGMAR1 changes the state of MAPK1; MAPK3.
SIGMAR1 has its state changed by AQP7 [PMID 11972053, 32406909]; AQP9 [PMID 11972053, 19341753, 32406909]; AS3MT [PMID 28537708, 32406909]; CTSL [PMID 23968587, 32406909]; GSTO1 [PMID 16930657, 32406909]; PNP [PMID 12928150, 19248796, 32406909]; SLCO1B1 [PMID 16479312, 32406909].
SIGMAR1 is affected by 14-Deoxy-11,12-didehydroandrographolide [PMID 22101062]; Bardoxolone methyl [PMID 36587836]; SCH 23390 [PMID 20956312]; acrylamide [PMID 32763439]; all-trans-retinoic acid [PMID 33167477]; alpha phellandrene [PMID 25075043]; arsenite(3-) [PMID 32406909]; benzo[a]pyrene [PMID 20106945]; bortezomib [PMID 20977926]; cadmium atom [PMID 35301059]; cisplatin [PMID 27392435]; cobalt dichloride [PMID 19320972, 19376846]; cocaine [PMID 20956312]; copper(II) sulfate [PMID 19549813]; cyclosporin A [PMID 20106945, 25562108]; dioxygen [PMID 26516004]; ivermectin [PMID 32959892]; linuron [PMID 30661753]; ochratoxin A [PMID 36587836]; perfluorooctanoic acid [PMID 35123991]; sodium arsenite [PMID 34032870]; ursolic acid [PMID 36587836]; valproic acid [PMID 15901671, 17292431, 23179753, 25979313, 29154799].
SIGMAR1 is in a complex with DRD1; ERN1; G3BP1.